Different gene expressions in regulation of actin cytoskeleton pathway in AuNR-treated MDA-MB-231 cells
Transcriptomic analysis of human breast cancer cells reveals differentially expressed genes and related cellular functions and pathways in response to gold nanorods. Teng Zhou, et al. Biophys Rep. 2015;1:106-114. PMC4762141, Fig. 5

Different gene expressions in regulation of actin cytoskeleton pathway in AuNR-treated MDA-MB-231 cells. Magenta and cyan colors represent up-regulated and down-regulated genes, respectively. The extent of regulation of the regulation of actin cytoskeleton pathway provided by each gene is represented by color grade

Possible Homo sapiens genes, matched automatically to the figure's text: F2, INS, FN1, GNG12, CRK, CSK, GNA13, BRAF, MAP2K2, RRAS2, WAS, APC, RHOA, ABI2, GIT1, PXN, VCL, PAK4, BAIAP2, WASF2, LIMK2, DIAPH2, GSN
